NsrR regulon
Reinekea sp. MED297, RegPrecise 3

Biological process: Nitrosative stress response
Effector: Nitric oxide
Regulator family: Rrf2
Regulator locus tag: MED297_17612, MED297_07531
Regulog: NsrR - Oceanospirillales/Alteromonadales
Regulator type: Transcription factor
Regulation mode: repressor
Size: 3 genes in 2 operons
Method: comparative genomics reconstruction; positions are relative to the first gene's start codon

Regulated operons:
- nsrR-nnrS. Site: AGATGTATATTAAATGCATCT at -44 (score 5.5). Genes: nsrR (MED297_07531): Nitrite-sensitive transcriptional repressor NsrR; nnrS (MED297_07536): NnrS protein involved in response to NO.
- nsrR. Site: AAATGTAATTTAATTACATAA at -193 (score 4.1). Genes: nsrR (MED297_17612): Nitrite-sensitive transcriptional repressor NsrR.
